Target: Farnesoid X receptor
Class: nuclear hormone receptor
Family: 1H. Liver X receptor-like receptors
Genes: human NR1H4; mouse Nr1h4; rat Nr1h4

Ligands:
Endogenous: chenodeoxycholic acid (agonist; pEC50 5.3; human; PMID 10334993, 10360171)
Endogenous: cholic acid (agonist; pEC50 4.0-5.0; PMID 10334993, 10360171)
Endogenous: deoxycholic acid (agonist; pEC50 4.0; PMID 7898771, 10334993, 10360171)
Endogenous: 22R-hydroxycholesterol (agonist; pEC50 5.5; human; PMID 16371446)
Endogenous: lithocholic acid (agonist; pEC50 5.3; PMID 10334993, 10360171, 10334992)
Approved drug: obeticholic acid (agonist, selective; pEC50 7.0; human; PMID 12166927)
BAR502 (agonist; pEC50 5.7; human; PMID 25247751)
BMS-986318 (agonist; pEC50 7.3; human; PMID 34531950)
BMS-986339 (agonist; pEC50 7.5; human; PMID 35704802)
GW4064 (agonist, selective; pEC50 7.8; human; PMID 10956205)
HPG1860 (agonist; pEC50 8.3; human; PMID 37424079)
INT-767 (agonist; pEC50 7.5; human; PMID 20631053)
beta-Sitosterol (agonist; human; PMID 39947414)
cilofexor (agonist; pEC50 7.6; human)
compound 25 [PMID: 32687365] (agonist, selective; pEC50 6.0; human; PMID 32687365)
fexaramine (agonist, selective; pEC50 6.6; human; PMID 12718892)
linafexor (agonist; pEC50 8.4; human; PMID 42271063)
nidufexor (agonist, partial agonist; pEC50 9.3; human; PMID 31940200)
tropifexor (agonist, selective; pEC50 9.7; human; PMID 29148806)
tropifexor (agonist; pEC50 8.0; human; PMID 42271063)
DY268 (antagonist, selective; pIC50 8.1; human; PMID 24775917)
compound 3f [Festa et al., 2019] (antagonist; pIC50 6.2; human; PMID 30996787)
guggulsterone (antagonist, selective; pEC50 5.0; mouse; PMID 11988537)
guggulsterone (antagonist, selective; pIC50 5.7-6.0; human; PMID 11988537, 12089353)
FXR DUBTAC D11 (binding; pKd 4.7; human; DUBTAC stabiliser; PMID 41860185)

Rank order of potency: chenodeoxycholic acid > lithocholic acid, deoxycholic acid (Human)
Rank order of potency: chenodeoxycholic acid > lithocholic acid, deoxycholic acid (None)